# Ralgds (ral guanine nucleotide dissociation stimulator)

Organism: Mus musculus
Source: PhosphoSitePlus regulatory sites

Modified sites with a known effect (1):
- Y752 phosphorylation: DVDNGNMyKSILVTS | domain RA | function: molecular association, regulation | protein binding: KRas (disrupted); HRas (disrupted) | PMID 27773821

Protein type: GEF; GEF, Ras
UniProt: Q03385
